Type: complex
Organism: Homo sapiens

Curated causal relations that act on it:
ECM (stimulus) up-regulates [this complex].
  Evidence (PMID 30889378; Homo sapiens): Upon binding to the extracellular matrix (ECM), the integrins organize the cytoskeleton and activate intracellular signaling, regulating complex cellular behaviors, including survival, proliferation, migration, and various cell fate transitions

COL1A1 (Collagen alpha-1(I) chain) up-regulates the activity of [this complex] by binding.
  Evidence (PMID 35267698): Integrins constitute a major group of receptors for extracellular matrix components, including collagens. Among the four types, the signaling mechanism of α1β1 and α2β1 integrins has especially been reported. These integrins bind to both collagen types I and IV; however, their affinities differ: α1β1 has a higher affinity for collagen type IV, while α2β1 preferentially binds to collagen type I [13,23].

COL1A1 (Collagen alpha-1(I) chain) up-regulates [this complex] by binding.
  Evidence (PMID 7688313; Homo sapiens): Both a2b1- and a1b1- inegrins are implicated in chondrocyte adhesion to native collagene i and ii

COL21A1 (Collagen alpha-1(XXI) chain) up-regulates the activity of [this complex] by binding.
  Evidence (PMID 35267698): Integrins constitute a major group of receptors for extracellular matrix components, including collagens. Among the four types, the signaling mechanism of α1β1 and α2β1 integrins has especially been reported. These integrins bind to both collagen types I and IV; however, their affinities differ: α1β1 has a higher affinity for collagen type IV, while α2β1 preferentially binds to collagen type I [13,23].

COL2A1 (Collagen alpha-1(II) chain) up-regulates [this complex] by binding.
  Evidence (PMID 7688313; Homo sapiens): Both a2b1- and a1b1- integrins are implicated in chondrocyte adhesion to native collagene i and ii

COL4A1 (Collagen alpha-1(IV) chain) up-regulates the activity of [this complex] by binding.
  Evidence (PMID 12123670; Homo sapiens, K-562 cell): We have developed a cell-free assay for binding of solubilized beta1 integrins to their physiologically relevant ligands using an electrochemiluminescent detection method Binding was clearly optimal for the presumed physiological ligands, i.e., collagen IV for a1b1, collagen I for a2b1, VCAM-Ig for a4b1, fibronectin (the 120-kDa cell attachment fragment was used) for a5b1, and laminin for a6b1.

COL4A2 (Collagen alpha-2(IV) chain) up-regulates the activity of [this complex] by binding.
  Evidence (PMID 12123670; Homo sapiens, K-562 cell): We have developed a cell-free assay for binding of solubilized beta1 integrins to their physiologically relevant ligands using an electrochemiluminescent detection method Binding was clearly optimal for the presumed physiological ligands, i.e., collagen IV for a1b1, collagen I for a2b1, VCAM-Ig for a4b1, fibronectin (the 120-kDa cell attachment fragment was used) for a5b1, and laminin for a6b1.

COL4A3 (Collagen alpha-3(IV) chain) up-regulates the activity of [this complex] by binding.
  Evidence (PMID 12123670; Homo sapiens, K-562 cell): We have developed a cell-free assay for binding of solubilized beta1 integrins to their physiologically relevant ligands using an electrochemiluminescent detection method Binding was clearly optimal for the presumed physiological ligands, i.e., collagen IV for a1b1, collagen I for a2b1, VCAM-Ig for a4b1, fibronectin (the 120-kDa cell attachment fragment was used) for a5b1, and laminin for a6b1.

COL4A4 (Collagen alpha-4(IV) chain) up-regulates the activity of [this complex] by binding.
  Evidence (PMID 12123670; Homo sapiens, K-562 cell): We have developed a cell-free assay for binding of solubilized beta1 integrins to their physiologically relevant ligands using an electrochemiluminescent detection method Binding was clearly optimal for the presumed physiological ligands, i.e., collagen IV for a1b1, collagen I for a2b1, VCAM-Ig for a4b1, fibronectin (the 120-kDa cell attachment fragment was used) for a5b1, and laminin for a6b1.

COL4A6 (Collagen alpha-6(IV) chain) up-regulates the activity of [this complex] by binding.
  Evidence (PMID 12123670; Homo sapiens, K-562 cell): We have developed a cell-free assay for binding of solubilized beta1 integrins to their physiologically relevant ligands using an electrochemiluminescent detection method Binding was clearly optimal for the presumed physiological ligands, i.e., collagen IV for a1b1, collagen I for a2b1, VCAM-Ig for a4b1, fibronectin (the 120-kDa cell attachment fragment was used) for a5b1, and laminin for a6b1.

Kindlin (protein family: FERMT3, FERMT2, FERMT1) up-regulates the activity of [this complex] by binding.
  Evidence (PMID 29544897; Homo sapiens): Kindlins bind with β-integrin cytoplasmic tails and execute broad biological functions including directed cell migration, proliferation, differentiation and survival.

Laminin-1 (complex: LAMB1, LAMC1, LAMA1) up-regulates the activity of [this complex] by binding.
  Evidence (PMID 9361014): Using integrin-specific antibodies, recognition sites for the alpha1beta1 and alpha2beta1 integrins were identified in the short arms of both laminin alpha1- and alpha2-chain isoforms. Comparisons with a beta-alpha chimeric short arm protein possessing beta1-chain domain VI further localized these activities to alpha-chain domain VI.

TLN1 (Talin-1) up-regulates the activity of [this complex] by binding.
  Evidence (PMID 19118207; Mus musculus, blood platelet): Over the past 10 years, the binding of talin to the cytoplasmic tail of integrin-β subunits has been established to have a key role in integrin activation. Binding of the phosphotyrosinebinding (PTB)-domain-like subdomain of the protein 4.1, ezrin, radixin, moesin (FERM) domain of talin to the conserved WxxxNP(I/L)Y motif of the β-integrin tail permits additional weaker interactions between talin and the membrane-proximal region of the tail that trigger integrin activation, probably through the disruption of inhibitory interactions between α- and β-subunit cytoplasmic tails.

TNC (Tenascin) up-regulates the activity of [this complex] by binding.
  Evidence (PMID 19838819; Homo sapiens): Cells can interact with tenascin-C via cell-surface receptors including integrins α2β1,α7β1, α9β1 and αvβ3, syndecans 1 and 4, annexin II, and epidermal growth factor receptor (EGFR) amongst others (Fig. 1, Table 1).

DOK1 (Docking protein 1) down-regulates the activity of [this complex] by binding.
  Evidence (PMID 19118207; Homo sapiens): Integrins also bind to many PTBdomain-containing proteins (Calderwood et al., 2003) – including Dok1 and integrincytoplasmic-domain-associated protein 1 (ICAP1) – and these can compete with talin for binding to integrin and so can impair activation

ITGB1BP1 (Integrin beta-1-binding protein 1) down-regulates the activity of [this complex] by binding.
  Evidence (PMID 19118207; Homo sapiens): Integrins also bind to many PTBdomain-containing proteins (Calderwood et al., 2003) – including Dok1 and integrincytoplasmic-domain-associated protein 1 (ICAP1) – and these can compete with talin for binding to integrin and so can impair activation

ITGA2 (Integrin alpha-2) is a component of [this complex].
  Evidence (PMID 16988024): Integrins are one of the major families of cell adhesion receptors (Humphries, 2000; Hynes, 2002). All integrins are non-covalently-linked, heterodimeric molecules containing an α and a β subunit. Both subunits are type I transmembrane proteins, containing large extracellular domains and mostly short cytoplasmic domains (Springer and Wang, 2004; Arnaout et al., 2005). Mammalian genomes contain 18 α subunit and 8 β subunit genes, and to date 24 different α,β combinations have been identified at the protein level. Although some subunits only appear in a single heterodimer, twelve integrins contain the β1 subunit, and five contain αV.

ITGB1 (Integrin beta-1) is a component of [this complex].
  Evidence (PMID 16988024): Integrins are one of the major families of cell adhesion receptors (Humphries, 2000; Hynes, 2002). All integrins are non-covalently-linked, heterodimeric molecules containing an α and a β subunit. Both subunits are type I transmembrane proteins, containing large extracellular domains and mostly short cytoplasmic domains (Springer and Wang, 2004; Arnaout et al., 2005). Mammalian genomes contain 18 α subunit and 8 β subunit genes, and to date 24 different α,β combinations have been identified at the protein level. Although some subunits only appear in a single heterodimer, twelve integrins contain the β1 subunit, and five contain αV.

Regulated entity: A2/b1 integrin
Identifier: SIGNOR-C160
Members: ITGB1, ITGA2